Possible Homo sapiens genes, matched automatically to the figure's text: ASCL1, NOTCH1, HES1, REST

Caption: High levels of the LSD1 epigenetic regulator correlate with tumor growth in SCLC, a neuroendocrine cancer in which the NOTCH pathway is tumor-suppressive and the ASCL1 transcription factor is oncogenic. Upon inhibition of LSD1, the expression of genes coding for NOTCH receptors, especially NOTCH1, is derepressed by increased histone acetylation (Ac) in regulatory regions. Higher levels of NOTCH1 result in activation of the NOTCH signaling pathway after cleavage of the receptor to generate the intracellular form of NOTCH1 (N1ICD), which acts as a transcription factor. The subsequent induction of NOTCH target genes (e.g., HES1, REST) and repression of ASCL1 results in increased cell death and potent inhibition of SCLC growth.
Paper: Taking SCLC on a Bad LSD(1) Trip One NOTCH Further. Jun Kim, et al. Trends Mol Med. 2019 Apr;25(4):261-264. PMC6511648, F1
Pathway figure: LSD1–NOTCH–ASCL1 Axis in Small Cell Lung Cancer (SCLC)
